Peptidoglycan biosynthesis in Lactobacillus delbrueckii subsp. bulgaricus (strain ATCC 11842 / DSM 20081 / BCRC 10696 / JCM 1002 / NBRC 13953 / NCIMB 11778 / NCTC 12712 / WDCM 00102 / Lb 14)

Class: Cell wall biogenesis

Member: D-alanine--D-alanine ligase, gene ddl (Ldb0185), UniProt Q1G7Q5, EC 6.3.2.4
  2 D-alanine + ATP = D-alanyl-D-alanine + ADP + phosphate + H(+) [RHEA:11224]
  Cofactors: Mg(2+), Mn(2+)
  Location: Cytoplasm
  Evidence for the pathway: by sequence model
Member: Phospho-N-acetylmuramoyl-pentapeptide-transferase, gene mraY (Ldb0739), UniProt Q1GAT7, EC 2.7.8.13
  UDP-N-acetyl-alpha-D-muramoyl-L-alanyl-gamma-D-glutamyl-L-lysyl-D-alanyl-D-alanine + di-trans,octa-cis-undecaprenyl phosphate = Mur2Ac(oyl-L-Ala-gamma-D-Glu-L-Lys-D-Ala-D-Ala)-di-trans,octa-cis-undecaprenyl diphosphate + UMP [RHEA:21920]
  Cofactors: Mg(2+)
  Location: Cell membrane; Multi-pass membrane protein
  Function: Catalyzes the initial step of the lipid cycle reactions in the biosynthesis of the cell wall peptidoglycan: transfers peptidoglycan precursor phospho-MurNAc-pentapeptide from UDP-MurNAc-pentapeptide onto the lipid carrier undecaprenyl phosphate, yielding undecaprenyl-pyrophosphoryl-MurNAc-pentapeptide, known as lipid I.
  Evidence for the pathway: by sequence model
Member: UDP-N-acetylenolpyruvoylglucosamine reductase, gene murB (Ldb0646), UniProt Q1GB18, EC 1.3.1.98
  UDP-N-acetyl-alpha-D-muramate + NADP(+) = UDP-N-acetyl-3-O-(1-carboxyvinyl)-alpha-D-glucosamine + NADPH + H(+) [RHEA:12248]
  Cofactors: FAD
  Location: Cytoplasm
  Evidence for the pathway: by sequence model
Member: UDP-N-acetylmuramate--L-alanine ligase, gene murC (Ldb1522), UniProt Q1G9A0, EC 6.3.2.8
  UDP-N-acetyl-alpha-D-muramate + L-alanine + ATP = UDP-N-acetyl-alpha-D-muramoyl-L-alanine + ADP + phosphate + H(+) [RHEA:23372]
  Location: Cytoplasm
  Function: Cell wall formation.
  Evidence for the pathway: by sequence model
Member: UDP-N-acetylmuramoylalanine--D-glutamate ligase, gene murD (Ldb0740), UniProt Q1GAT6, EC 6.3.2.9
  UDP-N-acetyl-alpha-D-muramoyl-L-alanine + D-glutamate + ATP = UDP-N-acetyl-alpha-D-muramoyl-L-alanyl-D-glutamate + ADP + phosphate + H(+) [RHEA:16429]
  Location: Cytoplasm
  Evidence for the pathway: by sequence model
Member: UDP-N-acetylmuramyl-tripeptide synthetase, gene murE (Ldb2044), UniProt Q1G8B5, EC 6.3.2.-
  Location: Cytoplasm
  Function: Catalyzes the addition of an amino acid to the nucleotide precursor UDP-N-acetylmuramoyl-L-alanyl-D-glutamate (UMAG) in the biosynthesis of bacterial cell-wall peptidoglycan.
  Evidence for the pathway: by sequence model
Member: UDP-N-acetylglucosamine--N-acetylmuramyl-(pentapeptide) pyrophosphoryl-undecaprenol N-acetylglucosamine transferase, gene murG (Ldb0741), UniProt Q1GAT5, EC 2.4.1.227
  Mur2Ac(oyl-L-Ala-gamma-D-Glu-L-Lys-D-Ala-D-Ala)-di-trans,octa-cis-undecaprenyl diphosphate + UDP-N-acetyl-alpha-D-glucosamine = beta-D-GlcNAc-(1->4)-Mur2Ac(oyl-L-Ala-gamma-D-Glu-L-Lys-D-Ala-D-Ala)-di-trans,octa-cis-undecaprenyl diphosphate + UDP + H(+) [RHEA:23192]
  Location: Cell membrane; Peripheral membrane protein; Cytoplasmic side
  Evidence for the pathway: by sequence model
